Reaction: (R)-3-hydroxybutanoate (MNXM1104965) [side 1] = (R)-3-hydroxybutanoate (MNXM1104965) [side 2]
Mass and charge balanced. Transport between compartments.

The same reaction in each source database:
- BiGG: (R)-3-Hydroxybutanoate [model boundary] = (R)-3-Hydroxybutanoate [mitochondrion]
- BiGG: (R)-3-Hydroxybutanoate [model boundary] = (R)-3-Hydroxybutanoate [peroxisome]
- BiGG: (R)-3-Hydroxybutanoate [model boundary] = (R)-3-Hydroxybutanoate [extracellular]
- BiGG: (R)-3-Hydroxybutanoate [extracellular] = (R)-3-Hydroxybutanoate [periplasm]
- BiGG: (R)-3-Hydroxybutanoate [cytosol] = (R)-3-Hydroxybutanoate [periplasm]
- Rhea: 3-hydroxybutanoate(in) = 3-hydroxybutanoate(out)
- SABIO-RK: 3-Hydroxybutyrate [inside] <=> 3-Hydroxybutyrate [outside]
- SABIO-RK: (R)-3-Hydroxybutanoate [inside] <=> (R)-3-Hydroxybutanoate [outside]
- ModelSEED: (R)-3-Hydroxybutanoate [outside] = (R)-3-Hydroxybutanoate [inside]
- VMH: (R)-3-hydroxybutyrate [extracellular] => (R)-3-hydroxybutyrate [periplasm]
- VMH: (R)-3-hydroxybutyrate [extracellular] => (R)-3-hydroxybutyrate [cytosol]
- VMH: (R)-3-hydroxybutyrate [periplasm] => (R)-3-hydroxybutyrate [cytosol]

Names: DM bhb; (R)-3-Hydroxybutanoate transport via H+ symport; R 3 Hydroxy acid transport diffusion C40 extracellular to periplasm; R 3 Hydroxy acid transport diffusion C40 periplasm; transport of (r)-3-hydroxybutanoate [extraorganism-cytosol](passive); TRANS-RXN-CPD-335; transport of (r)-3-hydroxybutanoate (passive)

Source identifiers: BiGG DM_bhb_m, BiGG DM_bhb_x, BiGG EX_bhb_e, BiGG RHA40tex, BiGG RHA40tpp, Rhea 81351, SABIO-RK 12478, SABIO-RK 12479, ModelSEED rxn12405, VMH BHBtex, VMH BHBtp, VMH BHBtppp
MetaNetX MNXR131363
